Organism: Burkholderia orbicola (strain AU 1054)

Sub-pathway: L-glutamate and succinate from L-arginine
Step 2 of 5: N-succinylarginine dihydrolase, gene astB (Bcen_0705), UniProt Q1BXP0, EC 3.5.3.23
  N(2)-succinyl-L-arginine + 2 H2O + 2 H(+) = N(2)-succinyl-L-ornithine + 2 NH4(+) + CO2 [RHEA:19533]
  Function: Catalyzes the hydrolysis of N(2)-succinylarginine into N(2)-succinylornithine, ammonia and CO(2).
  Evidence for the pathway: by sequence model
Step 4 of 5: N-succinylglutamate 5-semialdehyde dehydrogenase, gene astD (Bcen_0704), UniProt Q1BXP1, EC 1.2.1.71
  N-succinyl-L-glutamate 5-semialdehyde + NAD(+) + H2O = N-succinyl-L-glutamate + NADH + 2 H(+) [RHEA:10812]
  Function: Catalyzes the NAD-dependent reduction of succinylglutamate semialdehyde into succinylglutamate.
  Evidence for the pathway: by sequence model
Step 5 of 5: Succinylglutamate desuccinylase, gene astE (Bcen_0706), UniProt Q1BXN9, EC 3.5.1.96
  N-succinyl-L-glutamate + H2O = L-glutamate + succinate [RHEA:15169]
  Cofactors: Zn(2+)
  Evidence for the pathway: by sequence model

Pathway: L-arginine degradation via AST pathway (amino-acid degradation) in Burkholderia orbicola (strain AU 1054).
